Pathway figure: Posttranscriptional regulation of gene networks by GREs
Paper: Posttranscriptional regulation of gene networks by GU-rich elements and CELF proteins. Irina A. Vlasova, et al. RNA Biol. ;5(4):201-207. PMC2642890, F2
Automatic matches of the figure's words to Homo sapiens gene names (unchecked): SMAD3, SMAD4, SMAD7, ATM, ATR, CCNA1, MDM2, WEE1, IRF4, CDK2, MYB, PLK1, JUN, DNAJB9, PPM1D, GADD45A, NFYC, ABL1, ABI1, RUNX1, NRIP1, SIN3A, AHR, E2F1, ING1, BTG2, FOXO1, ETS2, NR4A1, CDC25A, RARA, GTF2E1, CCNH, CDK7, FAS, TNF, SIAH1, PPP2CA, SGK1, UBE3A, EGR2, BCL6, BAX, BID, BAD, APAF1, HTRA2, XBP1, DIABLO, ENDOG, BCL10, TRAF1, HSF2, NR3C2, PPID, CAD, ROCK1, MYC

Caption: Posttranscriptional regulation of gene networks by GREs. The network diagrams show coordinate regulation of short-lived GRE-containing transcripts involved in (A) cell cycle and (B) apotosis pathways. The transcripts shown in green (on-line) or gray (print) are short-lived transcripts (half-life less than 90 minutes) expressed in primary human T cells that contain a consensus nonamer GRE sequence UUGUUUGUU, allowing one mismatch, in their 3′ UTR. Arrows represent direct (solid line) or indirect (dashed line) functional connections identified by Ingenuity Pathway Assistant software (Ingenuity Systems, CA).
